ygbJK
Escherichia coli K-12 MG1655, RegulonDB 14.5

Location: 2861430-2863501, forward strand
Promoter sequences: the transcription start is the capital letter

Genes in order:
1. ygbJ (b2736): putative L-threonate dehydrogenase
2. ygbK (b2737): putative 3-oxo-tetronate kinase YgbK

Transcription units:
- ygbJ, ygbK; repressed by YgbI. Weak evidence.
- ygbK, from promoter ygbKp (sigma28), start -138 from ygbK, sequence cccgcattcagccgtcgatatttttgttaaggatcttggtctggttgccgatacagccaaAgccctgcacttcccgctgcc; activated by FlhDC. Unrated evidence.
